CCT2 (Homo sapiens): relations recorded in PhosphoSitePlus

CCT2 has its phosphorylation controlled by AKT1 [PMID 18212344, 19332537, 20068231, 20166139, 20736484, 21406692 and 6 more]; RPS6KA1 [PMID 18212344, 19332537, 20068231, 20166139, 20736484, 21406692 and 6 more]; RPS6KB1 [PMID 18212344, 19332537, 20068231, 20166139, 20736484, 21406692 and 6 more].